Pathway: butanoate metabolism
Organism: Clostridioides difficile (Peptoclostridium difficile)

Class: Lipid metabolism

Member: Short-chain-enoyl-CoA hydratase, gene crt, UniProt P45361, EC 4.2.1.150
  a short-chain (3S)-3-hydroxyacyl-CoA = a short-chain (2E)-enoyl-CoA + H2O [RHEA:52664]
Member: 3-hydroxybutyryl-CoA dehydrogenase, gene hbd, UniProt P45364, EC 1.1.1.157
  (3S)-3-hydroxybutanoyl-CoA + NADP(+) = acetoacetyl-CoA + NADPH + H(+) [RHEA:16197]
